Relations of Homo sapiens SLC7A10 in Recon X, through Pathway Commons
These relations were computed from reaction records, so a cited paper may support only one of the underlying steps.

SLC7A10 catalyses a step that follows the step catalysed by ABCA1 [PMID 10734121, 10863037, 14770309, 14770310]; ALDH1A3 [PMID 6884990, 10734121, 10863037, 12810727, 14770310]; ALDH3A1 [PMID 6884990, 10734121, 10863037, 12810727, 14770310]; ALDH3B1 [PMID 6884990, 10734121, 10863037, 12810727, 14770310]; ALDH3B2 [PMID 6884990, 10734121, 10863037, 12810727, 14770310]; AMT [PMID 6137189, 10734121, 10863037, 14770310]; ANPEP [PMID 6126478, 10734121, 10863037, 12675513, 14770310]; ATG9B [PMID 10734121, 10863037, 14770310, 18042542]; BAAT [PMID 10734121, 10863037, 11980911, 14770310]; CAD [PMID 6469715, 10347152, 10734121, 10863037, 14770310]; CNDP1 [PMID 4919261, 6993048, 10734121, 10863037, 12473676, 14770310 and 1 more]; CNDP2 [PMID 964683, 4074331, 4919261, 6993048, 10734121, 10863037 and 3 more]; CTH [PMID 10727430, 10734121, 10863037, 14770310, 15189131]; DPEP1 [PMID 964683, 4074331, 10734121, 10863037, 14770310]; ENPP1 [PMID 3741411, 6884990, 10734121, 10863037, 10884298, 12239217 and 3 more]; GATM [PMID 8547310, 10734121, 10863037, 14770310]; GGCT [PMID 2570694, 10734121, 10863037, 14770310]; GLUL [PMID 10734121, 10863037, 14770310]; GOT1 [PMID 7113743, 10734121, 10863037, 14770310, 15189131]; GPT [PMID 10734121, 10863037, 11863375, 14770310]; GPT2 [PMID 10734121, 10863037, 11863375, 14770310]; HACD1 [PMID 8602861, 8661012, 10395894, 10721716, 10734121, 10863037 and 2 more]; HACD2 [PMID 8602861, 8661012, 10395894, 10721716, 10734121, 10863037 and 2 more]; KYNU [PMID 9180257, 10734121, 10863037, 14770310]; LAP3 [PMID 6126478, 10734121, 10863037, 12675513, 14770310].
SLC7A10 catalyses a step that follows the step catalysed by LGSN [PMID 10734121, 10863037, 14770310]; NME1 [PMID 1296212, 3003500, 4762917, 4797019, 4822504, 5059882 and 4 more]; NME1-NME2 [PMID 1296212, 3003500, 4762917, 4797019, 4822504, 5059882 and 4 more]; NME2 [PMID 1296212, 3003500, 4762917, 4797019, 4822504, 5059882 and 4 more]; NME3 [PMID 1296212, 3003500, 4762917, 4797019, 4822504, 5059882 and 4 more]; NME4 [PMID 1296212, 3003500, 4762917, 4797019, 4822504, 5059882 and 4 more]; NME5 [PMID 1296212, 3003500, 4762917, 4797019, 4822504, 5059882 and 4 more]; NME6 [PMID 1296212, 3003500, 4762917, 4797019, 4822504, 5059882 and 4 more]; NME7 [PMID 1296212, 3003500, 4762917, 4797019, 4822504, 5059882 and 4 more]; NOS3 [PMID 10734121, 10863037, 14770310, 18042542]; NUDT12 [PMID 3741411, 6884990, 10734121, 10863037, 10884298, 12239217 and 3 more]; PEPD [PMID 2317925, 10734121, 10863037, 14580160, 14770310, 15552267 and 1 more]; PKLR [PMID 1296212, 3003500, 4762917, 4797019, 4822504, 5059882 and 4 more]; PKM [PMID 1296212, 3003500, 4762917, 4797019, 4822504, 5059882 and 4 more]; PLD2 [PMID 10734121, 10863037, 11182251, 14770310]; PLPBP [PMID 10734121, 10863037, 14770310]; PSPH [PMID 9188776, 9573387, 10734121, 10863037, 14770310]; PTDSS1 [PMID 10734121, 10863037, 14770310]; PTDSS2 [PMID 10734121, 10863037, 14770310]; SHMT1 [PMID 627563, 8505317, 8611185, 9038835, 10734121, 10863037 and 1 more]; SLC1A4 [PMID 10734121, 10863037, 14502423, 14530974, 14770310]; SLC1A5 [PMID 10734121, 10863037, 14530974, 14770310]; SLC25A19 [PMID 9829974, 10734121, 10863037, 11311135, 11742806, 14770310 and 2 more]; SLC32A1 [PMID 10734121, 10863037, 12750892, 14770310, 15383652]; SLC36A1 [PMID 10734121, 10863037, 11390972, 11959859, 14770310].
SLC7A10 catalyses a step that follows the step catalysed by SLC38A1 [PMID 1348489, 7534987, 8954799, 10734121, 10747860, 10863037 and 9 more]; SLC38A2 [PMID 1348489, 7534987, 8954799, 10734121, 10747860, 10863037 and 9 more]; SLC38A3 [PMID 10734121, 10823827, 10863037, 12845534, 14770310]; SLC38A4 [PMID 1348489, 7534987, 8954799, 10734121, 10747860, 10863037 and 9 more]; SLC38A5 [PMID 10734121, 10823827, 10863037, 12845534, 14770310, 18195088]; SLC3A1 [PMID 10734121, 10863037, 10958334, 11546643, 14770310, 18195088 and 1 more]; SLC43A2 [PMID 10734121, 10863037, 14624363, 14770310, 15659399]; SLC6A14 [PMID 1348489, 7534987, 8954799, 10734121, 10747860, 10863037 and 12 more]; SLC6A5 [PMID 10734121, 10863037, 12719981, 14770310]; SLC7A1 [PMID 1348489, 7534987, 8954799, 10734121, 10747860, 10863037 and 9 more]; SLC7A2 [PMID 1348489, 7534987, 8954799, 10734121, 10747860, 10863037 and 9 more]; SLC7A3 [PMID 1348489, 7534987, 8954799, 10734121, 10747860, 10863037 and 9 more]; SLC7A5 [PMID 10734121, 10863037, 14770309, 14770310]; SLC7A6 [PMID 10734121, 10863037, 11546643, 14770309, 14770310, 18195088]; SLC7A7 [PMID 10734121, 10863037, 11546643, 14770310, 18195088]; SLC7A8 [PMID 200, 10574970, 10734121, 10863037, 14770310, 18195088]; SLC7A9 [PMID 10734121, 10863037, 10958334, 11546643, 14770310, 18195088 and 1 more]; THNSL1 [PMID 10734121, 10863037, 14770310]; TPP1 [PMID 3293467, 4778946, 6746633, 7171621, 10734121, 10863037 and 1 more].
SLC7A10 catalyses a step that precedes the step catalysed by ABCA1 [PMID 10734121, 10863037, 14770309, 14770310]; ALDH1A3 [PMID 6884990, 10734121, 10863037, 12810727, 14770310]; ALDH3A1 [PMID 6884990, 10734121, 10863037, 12810727, 14770310]; ALDH3B1 [PMID 6884990, 10734121, 10863037, 12810727, 14770310]; ALDH3B2 [PMID 6884990, 10734121, 10863037, 12810727, 14770310]; ASNS [PMID 2564390, 2886907, 10734121, 10863037, 14770310]; ATG9B [PMID 10734121, 10863037, 14770310, 18042542]; BAAT [PMID 10734121, 10863037, 11980911, 14770310]; CAD [PMID 6469715, 10347152, 10734121, 10863037, 14770310]; CDO1 [PMID 10734121, 10863037, 14514920, 14770310]; CNDP1 [PMID 4919261, 6993048, 10734121, 10863037, 12473676, 14770310 and 1 more]; CNDP2 [PMID 964683, 4074331, 4919261, 6993048, 10734121, 10863037 and 3 more]; CTPS2 [PMID 10734121, 10863037, 14770310]; DPEP1 [PMID 964683, 4074331, 10734121, 10863037, 14770310]; ENPP1 [PMID 3741411, 6884990, 10734121, 10863037, 10884298, 12239217 and 3 more]; GATM [PMID 8547310, 10734121, 10863037, 14770310]; GCLC [PMID 10734121, 10863037, 14770310]; GCLM [PMID 10734121, 10863037, 14770310]; GFPT1 [PMID 1460020, 10198162, 10734121, 10863037, 11842094, 14770310]; GFPT2 [PMID 1460020, 10198162, 10734121, 10863037, 11842094, 14770310]; GGT1 [PMID 10734121, 10863037, 14770310, 15469854]; GMPS [PMID 10734121, 10863037, 14770310]; GNMT [PMID 10734121, 10843803, 10863037, 11810299, 14770310]; GOT1 [PMID 7113743, 10734121, 10863037, 14770310, 15189131]; GPT [PMID 10734121, 10863037, 11863375, 14770310].
SLC7A10 catalyses a step that precedes the step catalysed by GPT2 [PMID 10734121, 10863037, 11863375, 14770310]; GSS [PMID 10734121, 10863037, 14770310]; NADSYN1 [PMID 10734121, 10863037, 14770310]; NME1 [PMID 1296212, 3003500, 4762917, 4797019, 4822504, 5059882 and 4 more]; NME1-NME2 [PMID 1296212, 3003500, 4762917, 4797019, 4822504, 5059882 and 4 more]; NME2 [PMID 1296212, 3003500, 4762917, 4797019, 4822504, 5059882 and 4 more]; NME3 [PMID 1296212, 3003500, 4762917, 4797019, 4822504, 5059882 and 4 more]; NME4 [PMID 1296212, 3003500, 4762917, 4797019, 4822504, 5059882 and 4 more]; NME5 [PMID 1296212, 3003500, 4762917, 4797019, 4822504, 5059882 and 4 more]; NME6 [PMID 1296212, 3003500, 4762917, 4797019, 4822504, 5059882 and 4 more]; NME7 [PMID 1296212, 3003500, 4762917, 4797019, 4822504, 5059882 and 4 more]; NOS3 [PMID 10734121, 10863037, 14770310, 18042542]; NUDT12 [PMID 3741411, 6884990, 10734121, 10863037, 10884298, 12239217 and 3 more]; PEPD [PMID 2317925, 10734121, 10863037, 14580160, 14770310, 15552267 and 1 more]; PKLR [PMID 1296212, 3003500, 4762917, 4797019, 4822504, 5059882 and 4 more]; PKM [PMID 1296212, 3003500, 4762917, 4797019, 4822504, 5059882 and 4 more]; PLD2 [PMID 10734121, 10863037, 11182251, 14770310]; PLPBP [PMID 10734121, 10863037, 14770310]; PPAT [PMID 8106516, 8380692, 9108165, 10734121, 10863037, 14770310]; PPCS [PMID 10734121, 10863037, 14770310]; PTDSS1 [PMID 10734121, 10863037, 14770310]; PTDSS2 [PMID 10734121, 10863037, 14770310]; RPL36A [PMID 10734121, 10863037, 11923312, 12906824, 14770310, 15893380]; SDS [PMID 2674117, 10734121, 10863037, 12361482, 14770310]; SHMT1 [PMID 8505317, 8611185, 9038835, 10734121, 10863037, 14770310].
SLC7A10 catalyses a step that precedes the step catalysed by SLC1A4 [PMID 10734121, 10863037, 14502423, 14530974, 14770310]; SLC1A5 [PMID 10734121, 10863037, 14530974, 14770310]; SLC32A1 [PMID 10734121, 10863037, 12750892, 14770310, 15383652]; SLC36A1 [PMID 10734121, 10863037, 11390972, 11959859, 14770310]; SLC38A1 [PMID 1348489, 7534987, 8954799, 10734121, 10747860, 10863037 and 9 more]; SLC38A2 [PMID 1348489, 7534987, 8954799, 10734121, 10747860, 10863037 and 9 more]; SLC38A3 [PMID 10734121, 10823827, 10863037, 12845534, 14770310]; SLC38A4 [PMID 1348489, 7534987, 8954799, 10734121, 10747860, 10863037 and 9 more]; SLC38A5 [PMID 10734121, 10823827, 10863037, 12845534, 14770310, 18195088]; SLC3A1 [PMID 10734121, 10863037, 10958334, 11546643, 14770310, 18195088 and 1 more]; SLC3A2 [PMID 200, 10574970, 10734121, 10863037, 11546643, 14770310 and 1 more]; SLC43A2 [PMID 10734121, 10863037, 14624363, 14770310, 15659399]; SLC6A14 [PMID 1348489, 7534987, 8954799, 10734121, 10747860, 10863037 and 12 more]; SLC6A5 [PMID 10734121, 10863037, 12719981, 14770310]; SLC7A1 [PMID 1348489, 7534987, 8954799, 10734121, 10747860, 10863037 and 9 more]; SLC7A2 [PMID 1348489, 7534987, 8954799, 10734121, 10747860, 10863037 and 9 more]; SLC7A3 [PMID 1348489, 7534987, 8954799, 10734121, 10747860, 10863037 and 9 more]; SLC7A5 [PMID 10734121, 10863037, 14770309, 14770310]; SLC7A6 [PMID 10734121, 10863037, 11546643, 14770309, 14770310, 18195088]; SLC7A7 [PMID 10734121, 10863037, 11546643, 14770310, 18195088]; SLC7A8 [PMID 200, 10574970, 10734121, 10863037, 14770310, 18195088]; SLC7A9 [PMID 10734121, 10863037, 10958334, 11546643, 14770310, 18195088 and 1 more]; SPTLC1 [PMID 10734121, 10863037, 14770310]; SPTLC2 [PMID 10734121, 10863037, 14770310]; TPP1 [PMID 3293467, 4778946, 6746633, 7171621, 10734121, 10863037 and 1 more].
SLC7A10 controls transport of the chemical D-alanine [PMID 10734121, 10863037, 14770310]; D-serine [PMID 10734121, 10863037, 14770310]; L-alanine [PMID 10734121, 10863037, 14770310]; L-cysteine [PMID 10734121, 10863037, 14770310]; L-glutamine [PMID 10734121, 10863037, 14770310]; L-serine [PMID 10734121, 10863037, 14770310]; L-threonine [PMID 10734121, 10863037, 14770310]; glycine [PMID 10734121, 10863037, 14770310].
SLC7A10 is in a complex with SLC3A2 [PMID 10734121, 10863037, 14681455, 36830670].